Organism: Homo sapiens

Causal relations, from stimulus to outcome:
1. DNA_damage (stimulus) up-regulates the activity of ATM (indirect).
  Evidence (PMID 12556884; Homo sapiens, HEK-293 cell): Cellular irradiation induces rapid intermolecular autophosphorylation of serine 1981 that causes dimer dissociation and initiates cellular ATM kinase activity. Most ATM molecules in the cell are rapidly phosphorylated on this site after doses of radiation as low as 0.5 Gy, and binding of a phosphospecific antibody is detectable after the introduction of only a few DNA double-strand breaks in the cell. Activation of the ATM kinase seems to be an initiating event in cellular responses to irradiation.
2. DNA_damage (stimulus) up-regulates ATM (indirect).
  Evidence (PMID 21034966; Homo sapiens): the ATM-Chk2 and ATR-Chk1 pathways, which are activated by DNA double-strand breaks (DSBs) and single-stranded DNA respectively.
3. ATM (Serine-protein kinase ATM) up-regulates the activity of ATM by phosphorylation at Ser1981 (SLAFEEGsQSTTISS), Ser367 (DTRSLEIsQSYTTTQ), Ser2996 (QECKRNLsDIDQSFN), Ser1893 (PANLDSEsEHFFRCC).
  Evidence (PMID 21149446; Homo sapiens): In human cells, the activation process involves autophosphorylation on three sites (ser367, ser1893, and ser1981) and acetylation on lys3016. We now describe the identification of a new atm phosphorylation site, thr(p)1885 and an additional autophosphorylation site, ser(p)2996, that is highly dna damage-inducible.
4. ATM acts, with unknown effect, on ATM by phosphorylation at Ser440 (SPLLMILsQLLPQQR).
  Evidence (PMID 10608806; in vitro): Putative ATM in vitro targets include p95/nibrin, Mre11, Brca1, Rad17, PTS, WRN, and ATM (S440) itself.
5. ATM up-regulates ABL1 by binding.
  Evidence (PMID 9168117; Homo sapiens): Our results demonstrate that the sh3 domain of c-abl interacts with a dpapnpphfp motif (residues 1,373-1,382) of atm.These findings indicate that atm is involved in the activation of c-abl by dna damag
6. ATM up-regulates ABL1 by phosphorylation at Ser446 (PYPGIDLsQVYELLE).
  Evidence (PMID 9168116; Homo sapiens, neuron): Ataxia telangiectasia mutant protein activates c-abl tyrosine kinase in response to ionizing radiation. Atm kinase domain corrects this defect, as it phosphorylates the c-abl tyrosine kinase in vitro at ser 465, leading to the activation of c-abl.
7. ABL1 (Tyrosine-protein kinase ABL1) up-regulates the activity of ABL1 by phosphorylation at Tyr393 (RLMTGDTyTAHAGAK), Tyr393 (FGLSRLMtGDTYTAH).
  Evidence (PMID 8441409; Homo sapiens, leukemia cell): Sh1 domain autophosphorylation of p210 bcr/abl is required for transformation but not growth factor independence.
  Evidence (PMID 11781820; Homo sapiens): Phosphorylation of tyr412 can occur autocatalytically by a trans-mechanism and cause activation of otherwise inactive c-abl, suggesting a positive feedback loop on c-abl activity.
  Evidence (PMID 10964922; Homo sapiens): We demonstrate here that autophosphorylation of ABL1 is intermolecular and stimulates Abl catalytic activity.
8. ABL1 down-regulates the activity of MYOD1 by phosphorylation at Tyr30 (FATTDDFyDDPCFDSP).
  Evidence (PMID 12415271; Homo sapiens, HEK-293 cell): We have found that c-Abl can phosphorylate MyoD at a conserved N-terminal tyrosine (Tyr30) that is located within the transactivation domain. Mutation of Tyr30 to Phe does not interfere with the function of MyoD, but theTyr30Phe mutant becomes resistant to the inhibitory effect of DNA damage.
9. MYOD1 (Myoblast determination protein 1) up-regulates Skeletal_muscle_differentiation (phenotype) (indirect).
  Evidence (PMID 8288123; Homo sapiens): The myogenic regulators myod, myogenin, myf5, and mrf4 share -80% amino acid identity within a basic helix-loop-helix (bHLH) motif that mediates dimerization and dna binding. [...] myogenic bHLH proteins form heterodimers with ubiquitous bHLH proteins, known as e proteins, and activate the transcription of muscle-specific genes by binding to the e-box consensus sequence (canntg) in muscle gene promoters and enhancers.

Genes: ABL1, ATM, MYOD1

Pathway: Myogenesis modulation: DNA damage
SIGNOR pathway: SIGNOR-MMDD